# Picrocrocin <=> Safranal
KEGG reaction R12137

[Equation]
Picrocrocin <=> Safranal

[Compounds]
  Picrocrocin (C17055, C16H26O7)
  Safranal (C17062, C10H14O)

[Pathways]
  Biosynthesis of various plant secondary metabolites (map00999)

[Comment]
  unclear reaction

[References]
  Frusciante S et al. Novel carotenoid cleavage dioxygenase catalyzes the first dedicated step in saffron crocin biosynthesis. Proc Natl Acad Sci U S A 111:12246-51 (2014) PMID:25097262
